Map3k14 (mitogen-activated protein kinase kinase kinase 14)
Mus musculus, PhosphoSitePlus regulatory sites

Protein type: EC 2.7.11.25; KINASE; Kinase, protein; Protein kinase, STE; Protein kinase, Ser/Thr (non-receptor)
UniProt: Q9WUL6

Modified sites with a known effect (2):
- T561 phosphorylation: TGDYIPGtETHMAPE | domain Pkinase | process: transcription, altered | PMID 37165186
- S862 phosphorylation: GVKVQIQsLNGEHLH | function: protein degradation | PMID 23023393
